Autophagy-related gene expression is an independent prognostic indicator of glioma
Autophagy-related gene expression is an independent prognostic indicator of glioma. Huixue Zhang, et al. Oncotarget. 2017 Sep 5;8(37):60987-61000. PMC5617400, F4

The first interacting neighbors of (A) MAPK8IP1 and (B) SH3GLB1 extracted from Autophagy Regulatory Network. Solid line represents direct interaction while dashed line shows indirect interaction. Green, orange, red and grey circles represent autophagy-related genes, glioma-related genes, our markers and unknown genes, respectively. (C) Regulation of autophagy pathway downloaded from the KEGG database. Red star indicates genes interacting with SH3GLB1.

Possible Homo sapiens genes, matched automatically to the figure's text: GATA2, FOXP2, ESR1, SH3RF1, CTCF, MAP3K11, IRF2, FOXP3, SH3GLB1, TCF3, EBF1, ATG5, PPARG, RREB1, UVRAG, MAPK8, E2F4, MAPK9, IRF1, MTOR, ATG13, BECN1, ATG14, ATG12, ATG10, ATG7, ATG3, SNAR-E
